Organism: Nitrosospira multiformis ATCC 25196
Source: RegPrecise 3
Regulator type: RNA regulatory element
Size: 1 genes in 1 operons
Method: comparative genomics reconstruction; positions are relative to the first gene's start codon

Regulated operons:
- thiC. Element: GCAGCAGCTAGGGGT... at -196 (score 33.1). Genes: thiC (Nmul_A2285): Thiamin biosynthesis protein ThiC.

Regulon: TPP regulon
Biological process: Thiamine biosynthesis
Effector: Thiamine pyrophosphate
Regulator family: RF00059
Regulog: TPP - Various betaproteobacteria
